Reactions and enzymes of one metabolic pathway
- UDP-glucuronate 4-epimerase (EC 5.1.3.6) [Arabidopsis thaliana GAE1, GAE2, GAE3, GAE4, GAE5, GAE6]: UDP-glucuronate = UDP-D-galacturonate
   note: natural substrates
   ids: KEGG R01385; MetaCyc UDP-GLUCURONATE-4-EPIMERASE-RXN; SABIO-RK 1585; BRENDA BR200
- 3-dehydro-L-gulonate 2-dehydrogenase (EC 1.1.1.130) [Escherichia coli K-12 dlgD]: 3-dehydro-L-gulonate + NAD+ = (4R,5S)-4,5,6-trihydroxy-2,3-dioxohexanoate + NADH + H+
   note: NADP+ (see R02639); natural substrates
   ids: KEGG R02637; MetaCyc 3-DEHYDRO-L-GULONATE-2-DEHYDROGENASE-RXN_WOP,RXN0-703; BRENDA BR29197_WOP
- 3-dehydro-L-gulonate-6-phosphate decarboxylase (EC 4.1.1.85) [Escherichia coli K-12 sgbH, ulaD]: 3-dehydro-L-gulonate 6-phosphate + H+ = L-xylulose 5-phosphate + CO2
   note: natural substrates
   ids: KEGG R07125; MetaCyc RXN0-705; SABIO-RK 7628; BRENDA BR48551
- GDP-L-galactose/GDP-D-glucose: hexose 1-phosphate guanylyltransferase (EC 2.7.7.69) [Arabidopsis thaliana VTC2, VTC5]: GDP-beta-L-galactose + alpha-D-mannose 1-phosphate = beta-L-galactose 1-phosphate + GDP-alpha-D-mannose
   note: natural substrates
   ids: KEGG R07678; MetaCyc RXN4FS-12; BRENDA BR49007
- no enzyme assigned; spontaneous reaction (EC 0.0.0.0): L-sorbosone = 2-dehydro-L-gulonolactone
   note: natural substrates
   ids: MetaCyc RXN-8780; BRENDA BR52874
- gluconolactonase (EC 3.1.1.17) [Homo sapiens RGN; Mus musculus Rgn]; 1,4-lactonase (EC 3.1.1.25): L-gulono-1,4-lactone + H2O = L-gulonate
   note: natural substrates
   ids: KEGG R02933; MetaCyc RXN-8783; SABIO-RK 2792; BRENDA BS401264
- L-gulonolactone oxidase (EC 1.1.3.8) [Mus musculus Gulo; Arabidopsis thaliana GULLO1, GULLO2, GULLO3, GULLO4, GULLO5, GULLO6, GULLO7]: L-gulono-1,4-lactone + O2 = L-ascorbate + H2O2
   note: natural substrates
   ids: MetaCyc RXN-13689; BRENDA BS424857
- D-sorbitol dehydrogenase (acceptor) (EC 1.1.99.21): D-sorbitol + acceptor = L-sorbose + reduced acceptor
   note: natural substrates, generic
   ids: KEGG R01697; BRENDA BR36751
- sorbose dehydrogenase (EC 1.1.99.12); L-sorbose 1-dehydrogenase (EC 1.1.99.32): L-sorbose + acceptor = 1-dehydro-L-sorbose + reduced acceptor
   note: natural substrates, generic
   ids: BRENDA BR48862
- L-galactonolactone dehydrogenase (EC 1.3.2.3) [Arabidopsis thaliana GLDH]: L-galactono-1,4-lactone + 2 ferricytochrome c = L-ascorbate + 2 ferrocytochrome c + 2 H+
   note: the first step of two-step reaction (see R12144, R00640+R07679); natural substrates
   ids: KEGG R00640; SABIO-RK 1026,12316; BRENDA BR36836
- L-galactose 1-phosphate phosphatase (EC 3.1.3.93) [Arabidopsis thaliana HISN7, VTC4]; L-galactose 1-phosphate phosphatase (EC 3.1.3.B9): L-galactose 1-phosphate + H2O = L-galactose + phosphate
   note: natural substrates
   ids: KEGG R07674; MetaCyc RXNQT-4142; SABIO-RK 13655; BRENDA BR49908,BR50987
-  (EC 1.1.1); glucuronate reductase (EC 1.1.1.19) [Homo sapiens AKR1A1; Mus musculus Akr1a1]; alcohol dehydrogenase (NADP+) (EC 1.1.1.2) [Homo sapiens AKR1A1, AKR7A3; Mus musculus Akr1a1; Saccharomyces cerevisiae S288C ADH6, ADH7, YPR1; Escherichia coli K-12 ahr, dkgA, dkgB, gpr, yahK, yeaE, yqhD]; uronate dehydrogenase (EC 1.1.1.203); aldose reductase (EC 1.1.1.21) [Homo sapiens AKR1B1; Mus musculus Akr1b7, Akr1b8, Akr1b1; Saccharomyces cerevisiae S288C GRE3]; D-galacturonate reductase (EC 1.1.1.365): D-galacturonate + NADPH + H+ = L-galactonate + NADP+
   note: natural substrates
   ids: KEGG R07676; SABIO-RK 10012; BRENDA BS424745
- protein-Npi-phosphohistidine-L-ascorbate phosphotransferase (EC 2.7.1.194) [Escherichia coli K-12 ulaB]: [protein]-Npi-phospho-L-histidine + L-ascorbate[side 1] = [protein]-L-histidine + L-ascorbate 6-phosphate[side 2]
   note: natural substrates
   ids: BRENDA BR51601
- GDP-mannose 3,5-epimerase (EC 5.1.3.18) [Arabidopsis thaliana At5g28840]: GDP-alpha-D-mannose = GDP-beta-L-galactose
   note: natural substrates
   ids: KEGG R00889; MetaCyc RXN-7772; SABIO-RK 9255; BRENDA BR193,BS934
- GDP-mannose 3,5-epimerase (EC 5.1.3.18) [Arabidopsis thaliana At5g28840]: GDP-alpha-D-mannose = GDP-beta-L-gulose
   note: natural substrates
   ids: KEGG R07672; MetaCyc RXN-7771; BRENDA BR53090
- glucuronate reductase (EC 1.1.1.19) [Homo sapiens AKR1A1; Mus musculus Akr1a1]; alcohol dehydrogenase (NADP+) (EC 1.1.1.2) [Homo sapiens AKR1A1, AKR7A3; Mus musculus Akr1a1; Saccharomyces cerevisiae S288C ADH6, ADH7, YPR1; Escherichia coli K-12 ahr, dkgA, dkgB, gpr, yahK, yeaE, yqhD]; glucuronolactone reductase (EC 1.1.1.20) [Homo sapiens AKR1A1; Mus musculus Akr1a1]; uronate dehydrogenase (EC 1.1.1.203); aldose reductase (EC 1.1.1.21) [Homo sapiens AKR1B1; Mus musculus Akr1b7, Akr1b8, Akr1b1; Saccharomyces cerevisiae S288C GRE3]: L-gulonate + NADP+ = D-glucuronate + NADPH + H+
   note: natural substrates
   ids: KEGG R01481; SABIO-RK 11210; BRENDA BR29243
- L-ascorbate peroxidase (EC 1.11.1.11) [Arabidopsis thaliana APX1, APX2, APX3, APX5, APX6, APXS, APXT]: 2 L-ascorbate + H2O2 + 2 H+ = L-ascorbate + L-dehydroascorbate + 2 H2O
   note: natural substrates
   ids: MetaCyc RXN-12440; BRENDA BR49641
- spontaneous reaction (EC 0.0.0.0): L-ascorbate = L-dehydroascorbate
   note: natural substrates
   ids: BRENDA BR52870
- D-threo-aldose 1-dehydrogenase (EC 1.1.1.122) [Homo sapiens HSD17B14; Mus musculus Hsd17b14]; L-galactose 1-dehydrogenase (EC 1.1.1.316) [Arabidopsis thaliana LGALDH]: L-galactose + NAD+ = L-galactono-1,4-lactone + NADH + H+
   note: natural substrates
   ids: KEGG R07675; MetaCyc RXN-1884; SABIO-RK 11177; BRENDA BR49634
- no enzyme assigned; spontaneous reaction (EC 0.0.0.0); gluconolactonase (EC 3.1.1.17) [Homo sapiens RGN; Mus musculus Rgn]: H2O + L-dehydroascorbate = (4R,5S)-4,5,6-trihydroxy-2,3-dioxohexanoate
   note: natural substrates
   ids: KEGG R04785; MetaCyc RXN-21400; BRENDA BR52869
Gene names in square brackets are Swiss-Prot proteins with that EC number.

Pathway: ascorbate metabolism (BRENDA pathway; reactions matched in BKMS-react)